Type: protein
Organism: Homo sapiens

Curated causal relations that act on it:
1. Ub:E2 (complex: E2 conjugating enzyme, Ubiquitin) up-regulates the activity of [this protein] by ubiquitination.
  Evidence (PMID 34199813; Homo sapiens): The ubiquitination process is mediated sequentially by three classes of enzymes consisting of a Ub-activating enzyme E1, a Ub-conjugating enzyme E2, and a Ub ligase E3. Ub is first activated by E1 in an adenosine 5′-triphosphate (ATP)-dependent manner t

Regulated entity: TRIM69
Identifier: Q86WT6
Protein name: E3 ubiquitin-protein ligase TRIM69